# hsa-miR-450b-3p
Organism: Homo sapiens
Identifier: MIMAT0004910

Regulation collected from pathway and interaction resources:
1. SMAD3 (SMAD family member 3) represses transcription of hsa-miR-450b-3p [TransmiR; PMID 23665678]
2. SMAD4 (SMAD family member 4) represses transcription of hsa-miR-450b-3p [TransmiR; PMID 23665678]